Wnt-FGF-Notch signaling inregulation of HSC specification via dlc, dld, fgfr4, wnt16 (D. rerio)
Organism: Danio rerio
Type: Gene Ontology causal activity model

Activities in causal order:
1. activity of wnt16 [PMID 25428693]
   occurs in: somite [PMID 25428693]
   is causally upstream of, positive effect (+) step 2 (fgfr4 fibroblast growth factor receptor activity) [PMID 25428693]
2. fibroblast growth factor receptor activity, enabled by fgfr4 [PMID 25428693]
   part of: fibroblast growth factor receptor signaling pathway (occurs in somite) [PMID 25428693]
   is causally upstream of, positive effect (+) step 3 (dlc activity) [ZFIN:ZDB-PUB-170214-264]
3. activity of dlc [PMID 25428693]
   part of: Notch signaling pathway [PMID 25428693]
4. activity of wnt16 [PMID 25428693]
   occurs in: somite [PMID 25428693]
   is causally upstream of, positive effect (+) step 5 (dld activity) [PMID 25428693]
5. activity of dld [PMID 25428693]
   part of: Notch signaling pathway [PMID 25428693]
6. Notch signaling pathway
   occurs in: somite [PMID 25428693]
   is causally upstream of, positive effect (+) step 8 (hematopoietic progenitor cell differentiation) [ZFIN:ZDB-PUB-170214-264]
7. Notch signaling pathway
   occurs in: somite [PMID 25428693]
   is causally upstream of, positive effect (+) step 8 (hematopoietic progenitor cell differentiation)
8. hematopoietic progenitor cell differentiation
   occurs in: posterior lateral mesoderm [ZFIN:ZDB-PUB-170214-264]

Gene products: dlc, dld, fgfr4, wnt16